Myo15a (MGI:MGI:1261811)
GO-CAM causal activity model. Organism: Mus musculus.

Annotated activities:
- Myo15a acts causally upstream of or within inner ear morphogenesis [PMID 14724386]
- Myo15a acts causally upstream of or within locomotory behavior [PMID 16962269]
- Myo15a acts causally upstream of or within sensory perception of sound [PMID 14724386]
Other statements:
- Myo15a (located in stereocilium (part of cochlear inner hair cell)) [PMID 20016102]
- Myo15a (located in stereocilium bundle (part of cochlear inner hair cell)) [PMID 20016102]